(R)-pantothenate biosynthesis in Bdellovibrio bacteriovorus (strain ATCC 15356 / DSM 50701 / NCIMB 9529 / HD100)

Class: Cofactor biosynthesis

Sub-pathway: (R)-pantoate from 3-methyl-2-oxobutanoate
Step 1 of 2: 3-methyl-2-oxobutanoate hydroxymethyltransferase, gene panB (Bd3560), UniProt Q6MHI3, EC 2.1.2.11
  (6R)-5,10-methylene-5,6,7,8-tetrahydrofolate + 3-methyl-2-oxobutanoate + H2O = 2-dehydropantoate + (6S)-5,6,7,8-tetrahydrofolate [RHEA:11824]
  Cofactors: Mg(2+)
  Location: Cytoplasm
  Evidence for the pathway: by sequence model

Sub-pathway: beta-alanine from L-aspartate
Step 1 of 1: Aspartate 1-decarboxylase, gene panD (Bd3565), UniProt Q6MHH9, EC 4.1.1.11
  L-aspartate + H(+) = beta-alanine + CO2 [RHEA:19497]
  Cofactors: pyruvate
  Location: Cytoplasm
  Function: Catalyzes the pyruvoyl-dependent decarboxylation of aspartate to produce beta-alanine.
  Evidence for the pathway: by sequence model

Sub-pathway: (R)-pantothenate from (R)-pantoate and beta-alanine
Step 1 of 1: Pantothenate synthetase, gene panC (Bd3561), UniProt Q6MHI2, EC 6.3.2.1
  (R)-pantoate + beta-alanine + ATP = (R)-pantothenate + AMP + diphosphate + H(+) [RHEA:10912]
  Location: Cytoplasm
  Function: Catalyzes the condensation of pantoate with beta-alanine in an ATP-dependent reaction via a pantoyl-adenylate intermediate.
  Evidence for the pathway: by sequence model
